# PrpR regulon

Organism: Shewanella sp W3-18-1
Source: RegPrecise 3
Regulator type: Transcription factor
Regulation mode: repressor
Size: 6 genes in 1 operons
Method: comparative genomics reconstruction; positions are relative to the first gene's start codon

Regulated operons:
- prpR-prpB-prpC-acnD-prpF-prpB2. Sites: ATTGTTGACAAT at -204 (score 5.2); ATTGTTGACAAT at -73 (score 5.2); ATTGTCGACAAT at -34 (score 5.9). Genes: prpR (Sputw3181_3783): Propionate catabolism operon transcriptional regulator of GntR family; prpB (Sputw3181_3784): Methylisocitrate lyase (EC 4.1.3.30); prpC (Sputw3181_3785): 2-methylcitrate synthase (EC 2.3.3.5); acnD (Sputw3181_3786): Aconitate hydratase, predicted 2-methylcitrate dehydratase FeS dependent (EC 4.2.1.79); prpF (Sputw3181_3787): Aconitase accessory protein PrpF; prpB2 (Sputw3181_3788): Methylisocitrate lyase (EC 4.1.3.30).

Biological process: Methylcitrate utilization
Effector: 2-methylcitrate
Regulator family: GntR/Others
Regulator locus tag: Sputw3181_3783
Regulog: PrpR - Shewanellaceae
